2,7-fluorenediamine
Drosophila melanogaster, Comparative Toxicogenomics Database, MeSH C012978

Interactions in context:
- [MEI-9 co-treated with MEI-41] affects the susceptibility to 2,7-fluorenediamine (PMID 7694108)
